Psoriatic skin disease
Key event 1709, AOP-Wiki

Level of organisation: Individual
Upstream events: Th17 cell migration and inflammation induction

Part of:
- Stimulation of TLR7/8 in dendric cells leading to Psoriatic skin disease (AOP 313, as adverse outcome)

How it works:
Psoriasis is a complex inflammatory disease caused by activation of Th1 and TH17 cells. The epidermis is composed of keratinocytes that differentiate to form a permeable barrier. Abnormal balance between proliferation and differentiation of keratinocytes affects barrier function and causes inflammatory skin lesions. Psoriasis is a complex combination of genetic and environmental risk factors, and dysregulation of Th1 and Th17 lines is due to overproduction of cytokines including IFN-α, TNF-α, IL-23, IL-17, and IL-22. Causes overgrowth and skin immunity. (Harrington LE et al. 2005)
Histopathological features of psoriasis lesions include epidermal thickening, epidermal differentiation, and epidermal protrusions (reticular ridges), with intraepithelial neutrophil moistening (manlo-like abscess) and marked immune moistening consisting of T cells and dendritic cells. See an increase in. (Boehncke WH et al. 2018) Commonly used psoriasis model mice were produced by topical application of the TLR7 agonist imiquimod, which induces the IL-23-Th17 cell axis and histopathology of human psoriasis pathology. Strictly reproduce the target and molecular features. (Wagner EF et al.2010)
Psoriasis vulgaris shows overexpression of the S100 protein family soriacin (sorazine), cobunericin (kebuneridine), and epidermal antibacterial peptide (AMP). AMP is induced by IL-17 and itself functions as a chemotactic factor and cytokine. Mobilize CD4 + T cells and neutrophils that exacerbate inflammation. (Kanagawa Psoriasis Treatment Study Group)
Serum IL-17 levels in psoriasis patients are significantly higher than in healthy individuals, and brodalumab, a neutralizing antibody against the IL-17A receptor, has been shown to be effective in the treatment of psoriasis (Gilliet et al. 2004). In addition, antibody preparations against IL-17 ixekizumab (John K. et al. 2002) and Szeimies et al. 2004 were used to treat psoriasis, and with positive results, Th17-mediated pathways are important for the etiology of psoriasis. It is believed to play a role. Immunohistological examination of biopsies of skin areas with psoriatic plaques, including surrounding normal skin, shows an increase in the number of activated dendritic cells, especially CD1a-positive Langerhans cells in the epidermis of psoriatic lesions. In CD83-positive CD1a-negative Langerhans, -negative CD11c-positive dermal dendritic cells increased in the epidermis at the border of psoriatic plaques. In normal skin, there were significantly fewer CD3-positive T lymphocytes than lesions.
CD4 and CD8 T cells infiltrate both the epidermis and dermis and show increased expression of IL17A, IL22, and IFNG in epidermal CD4 and CD8 T cells near keratinocytes, but with lower dermal T cell upregulation. IL-22, produced primarily by lesion epidermal CD4 T cells, is associated with keratinocyte activation and the formation of epidermal thickening, a prominent morphological feature of psoriasis. Lesion epithelial CD8 T cells mainly produce IL-17A and promote the production of inflammatory cytokines and chemokines by keratinocytes. IL-17A is an important mediator of psoriatic inflammation through skin recruitment and activation of leukocytes. (Cheuk et al. 2014)
In patients with psoriasis, inflammatory keratin K6 and K16-positive keratinocytes were found, even in areas of normal-appearing skin that were not affected by psoriasis lesions. In addition, the transcription factor C / EBPβ, which is normally expressed only in the stratum granulosum of the healthy epidermis, was expressed throughout the epidermis, including the epidermis of the lesion. This suggests that early inflammatory changes have already occurred in areas that have not yet shown obvious skin lesions, and that these changes are caused by dendritic cells rather than lymphocytes. (Komine et al. 2007)

How it is measured or detected:
Biopsy of the skin area and surrounding normal skin of patients with psoriasis vulgaris
The dendritic cell surface marker and lymphocyte surface marker of the section were used as the primary antibody.
In the vicinity of psoriasis lesions, an increased number of activated dendritic cells was observed, with CD1a-positive Langerhans cells in the epidermis and CD83-positive CD1a-negative Langerin-negative CD11c-positive dermal dendritic cells at the epidermal border.
There were significantly fewer CD3-positive T lymphocytes than lesions in normal skin.
Inflammatory keratin K6 and K16 positive keratinocytes were found in the normal part.
The transcription factor C / EBPβ, which is normally expressed only in the granular layer of the normal epidermis, was expressed in the entire epidermis in the same manner as the lesion. (Komine et al. 2007)
Serum amyloid A: SAA measurement ... measured in 35 psoriasis patients and healthy humans
DNA microarray analysis in lesions of psoriasis patients ... SAA levels are about 5 times higher than in normal skin. The average SAA of psoriasis patients was 19.1 ug / ml, and the average SAA after treatment was 6.9 ug / ml.
There is a correlation between SAA and psoriasis severity score (PASI).
Amyloid A deposition was observed in the skin-stained area of the psoriasis lesion skin area (Tanizaki H et al. 2013)

Taxonomic applicability:
Mouse psoriasis-like dermatitis model: K14 / mIL-1F6 gene-modified mice overexpress mouse IL-1F6 (IL-36a) selectively under the keratin 14 promoter, and TPA: 12-O- tetradecanoy1phorbol-13-acetate(TPA) was applied, skin pathological featuresfindings specific to psoriasis-such as epidermal hyperplasia, epidemal exfoliation and micro-abscess formation, and wet inflammatory cells in the dermis-were observed. Quantitative RT-PCR. Measures mRNA expression levels of Inflammatory chemokines and cytokines in skin tissues, and includes inflammatory chemokines: CCL3, CCL4, CXCL10, CXCL1 and cytokines: IL-23, IL-12, IL-1β etc. Expression was observed. (Kyowa Hakko Kirin Co., Ltd.)
Epidermal keratinocyte expression genes that were elevated in psoriatic lesions of patients with psoriasis with stage-type skin eruption: mRNA expression level of keratin6a and 16, s100A7A, S100A12, DEFB4, IL-1F6, CCL20, IL-17C, etc. was rapidly reduced by 700㎎ single intravenous dose of brodalumab and decreased to non-lesional skin level two weeks after administration.On the other hand, leukocyte expression genes with increased expression in psoriatic lesion skin: IL-17A, IL-17F, IL-23F, IL-12B, IL-22, IFN-γ and other mRNA expression levels decreased with brodalumab administration However, at 2 weeks after administration, the level did not decrease to the level of the non-lesional skin. Since the expression of pathophysiology-related genes is reduced prior to the decrease in the expression of leukocyte expression genes and the decrease in the PASI score, brodalumab expresses pathophysiology-related genes by blocking IL-17 signaling in the epidermal keratinocytes of psoriatic lesions It is possible to improve the skin eruption promptly. (Kyowa Hakko Kirin Co., Ltd.：In-house materials)
The monoclonal antibody-mediated IL-17A (secukinumab / ixekizumab) and the receptor subunit IL-17RA (brodalumab) are effective approaches in the treatment of psoriasis. Blocking IL-17RA results in inhibition of the IL-17 family, including IL-17A, IL-17F, IL-17C, and IL-17E. Other drugs are under clinical development that target bimekizumab targeting IL-17A and IL-17F, IL-23 upstream of the IL-17 pathway, or signal transduction substances downstream. (Conrad C et al. 2018)

References:
・Harrington LE, Hatton RD, Mangan PR, Turner H, Murphy TL et al. (2005) Interleukin 17-producing CD4+ effector T cells develop via a lineage distinct from the T helper type 1 and 2 lineages. Nat Immunol 6:1123-1132.
・Wagner EF, Schonthaler HB, Guinea-Viniegra J, Tschachler E. Psoriasis: what we have learned from mouse models. Nat Rev Rheumatol. (2010) 6:704–14. doi: 10.1038/nrrheum.2010.157
・Kanagawa Psoriasis Treatment Study Group 2013.
・Michel Gilliet,Curdin Conrad, Michael Geiges, Antonio Cozzio, Wolfgang Thürlimann, Günter Burg, Frank O. Nestle, Reinhard Dummer. Psoriasis triggered by toll-like receptor 7 agonist imiquimod in the presence of dermal plasmacytoid dendritic cell precursors.Arch.Dermatol.2004, 140, 1490-1495.
・John K. Geisse, Phoebe Rich, Amit Pandya, Kenneth Gross, Kara Andres, Angie Ginkel, Mary Owens. Imiquimod 5% cream for the treatment of superficial basal cell carcinoma: a double-blind, randomized, vehicle-controlled study. J. Am. Acad. Dermatol. 2002, 47, 390-398.
・Stanley Cheuk, Maria Wikén, Lennart Blomqvist, Susanne Nylén, Toomas Talme, Mona Ståhle and Liv Eidsmo. Epidermal Th22 and Tc17 Cells Form a Localized Disease Memory in Clinically Healed PsoriasisJ Immunol. 2014, Apr 1; 192(7): 3111-3120.
・Komene M, Karakawa M, Takekoshi T, Sakurai N, Minatani Y, Mitsui H, Tada Y, Saeki H, Asahina A, and Tamaki K. Early inflammatory changes in the “perilesional skin” of psoriatic plaques: is there interaction betweendendritic cells and keratinocytes? J Invest Dermatol. 2007, Aug; 127(8): 1915-22. Epub 2007 Apr 19.
・Tanizaki H, Nakahigashi K, Miyachi Y, and Kabashima K. Comparison of the efficacy of fexofenadine 120 and 240 mg/day on chronic idiopathic urticarial and histamine-induced skin responses in Japanese populations. J Dermatolog Treat. 2013; Dec; 24(6): 477-80.
・Kyowa Hakko Kirin Co., Ltd. Clinical pharmacology study, internal data
・Conrad C, Gilliet M, Psoriasis: from pathogenesis to targeted therapies. Clin Rev Allergy Immunol(2018)54(1):102-13.10.1007/s12016-018-8668-1
・Cook PW, Piepkorn M, Clegg CH, Plowman GD, DeMay JM, et al. Transgenic expression of the human amphiregulin gene induces a psoriasis-like phenotype. J Clin Investig.1997;100:2286-94.